A KEGG ortholog group

Pathways:
Lysosome (map04142)
Human immunodeficiency virus 1 infection (map05170)

Diseases:
Usmani-Riazuddin syndrome (H02692)

Functional classification:
KEGG Orthology (KO) > Brite Hierarchies > Protein families: genetic information processing > Membrane trafficking
Membrane trafficking > Endosome - Golgi transport > Others > AP-1 complex

This ortholog is AP-1 complex subunit gamma-1.
KEGG ortholog K12391
Symbol: AP1G1

Genes in model organisms:
Homo sapiens (human): AP1G1, AP1G2
Mus musculus (house mouse): Ap1g1, Ap1g2
Drosophila melanogaster (fruit fly): AP-1gamma
Caenorhabditis elegans (nematode): apg-1
Saccharomyces cerevisiae (budding yeast): APL4
Arabidopsis thaliana (thale cress): GAMMA-ADAPTIN_1, AT1G60070
Rattus norvegicus (rat): Ap1g2, Ap1g1
Danio rerio (zebrafish): ap1g2, ap1g1
Schizosaccharomyces pombe (fission yeast): apl4
Oryza sativa japonica (Japanese rice): 4331060, 4340249

Cross-references:
TC: 9.B.278.1.1

References:
Yeung BG et al. Adaptor complex-independent clathrin function in yeast. Mol Biol Cell 10:3643-59 (1999) doi:10.1091/mbc.10.11.3643
Peyrard M et al. Cloning, expression pattern, and chromosomal assignment to 16q23 of the human gamma-adaptin gene (ADTG). Genomics 50:275-80 (1998) PMID:9653655
